Data on one enzyme class from the literature (BRENDA)
Reaction: paromamine + O2 = 6'-dehydroparomamine + H2O2

Huang, F.; Spiteller, D.; Koorbanally, N.A.; Li, Y.; Llewellyn, N.M.; Spencer, J.B. Elaboration of neosamine rings in the biosynthesis of neomycin and butirosin (2007), ChemBioChem, 8, 283-288.
Organisms: Streptomyces fradiae, Streptomyces fradiae NCIMB 8233
Substrates and products: enzyme also catalyzes reaction of EC 1.1.3.44, 6''-hydroxyneomycin C oxidase [Streptomyces fradiae, Streptomyces fradiae NCIMB 8233]; paromamine + O2 -> 6'-dehydro-paromamine + H2O2 (oxygen-dependent mechanism for the regeneration of the FAD cofactor) [Streptomyces fradiae, Streptomyces fradiae NCIMB 8233]
Cofactors: FAD [Streptomyces fradiae]
Function: physiological function (joint activity of enzyme and 6'-oxoglucosaminyl:L-glutamate aminotransferase Neo-18 is responsible for the conversion of paromamine to neaminein the biosynthetic pathway of neomycin through a mechanism of FAD-dependent dehydrogenation followed by a pyridoxal-5-phosphate-mediated transamination) [Streptomyces fradiae]
Subunits: x * 60034, LC-ESI-MS [Streptomyces fradiae]
Molecular weight: 60034 Da (x * 60034, LC-ESI-MS) [Streptomyces fradiae]
pH optimum: 8 (assay at) [Streptomyces fradiae]
Temperature optimum: 30 °C (assay at) [Streptomyces fradiae]
Cloning: expression in Escherichia coli [Streptomyces fradiae]

Yu, Y.; Hou, X.; Ni, X.; Xia, H. Biosynthesis of 3-deoxy-carbamoylkanamycin C in a Streptomyces tenebrarius mutant strain by tacB gene disruption (2008), J. Antibiot., 61, 63-69.
Organisms: Streptoalloteichus tenebrarius
Substrates and products: paromamine + O2 -> 6'-dehydro-paromamine + H2O2
Function: physiological function (disruption of dehydrogenase gene tacB in the tobramycin biosynthetic gene cluster results in a mutant strain producing apramycin and antibiotic 3'-deoxycarbamoylkanamycin C)
Cloning: expression in Escherichia coli

Clausnitzer, D.; Piepersberg, W.; Wehmeier, U.F. The oxidoreductases LivQ and NeoQ are responsible for the different 6-modifications in the aminoglycosides lividomycin and neomycin (2011), J. Appl. Microbiol., 111, 642-651.
Organisms: Streptomyces fradiae, Streptomyces fradiae NCIMB 8233
Substrates and products: paromamine + O2 -> 6'-dehydro-paromamine + H2O2 [Streptomyces fradiae, Streptomyces fradiae NCIMB 8233]
Specific activity: 4.2 µmol/min/mg (pH 7.5, temperature not specified in the publication) [Streptomyces fradiae]
Cloning: expression in Escherichia coli [Streptomyces fradiae]
Application: analysis (development of a coupled enzyme assays including 3-(4,5-dimethylthiazolyl-2)-2,5-diphenyltetrazoliumbromide and phenazine methosulfate, resulting in the production of 3-(4,5-dimethylthiazolyl-2)-2,5-diphenyltetrazoliumbromide formazan which can be monitored at 570 nm) [Streptomyces fradiae]

Enzyme: EC 1.1.3.43: paromamine 6'-oxidase.
Class: Oxidoreductases > Acting on the CH-OH group of donors > With oxygen as acceptor
Synonyms: btrQ, neoG, neoQ, tacB
BRENDA pathways: kanamycin biosynthesis
KEGG pathways: Biosynthesis of secondary metabolites
MetaCyc pathways: kanamycin biosynthesis; ribostamycin biosynthesis
Huang 2007, Protein: neoG (Q53U15) [Streptomyces fradiae, Streptomyces fradiae NCIMB 8233]
Yu 2008, Names used: tacB
Clausnitzer 2011, Protein: neoG (Q53U15) [Streptomyces fradiae, Streptomyces fradiae NCIMB 8233]
Clausnitzer 2011, Names used: neoQ [Streptomyces fradiae]